Golgin subfamily A member 1
KEGG ortholog K16731
Symbol: GOLGA1

Functional classification:
  KEGG Orthology (KO) > Brite Hierarchies > Protein families: genetic information processing > Membrane trafficking
  KEGG Orthology (KO) > Brite Hierarchies > Protein families: genetic information processing > Chromosome and associated proteins
  Membrane trafficking > Endosome - Golgi transport > Rab GTPases and associated proteins > Rab associated proteins
  Chromosome and associated proteins > Eukaryotic type > Centrosome formation proteins > Centrosome duplication proteins > Other centrosome duplication proteins

Genes in model organisms:
  Homo sapiens (human): GOLGA1
  Mus musculus (house mouse): Golga1
  Drosophila melanogaster (fruit fly): Golgin97
  Rattus norvegicus (rat): Golga1
  Danio rerio (zebrafish): golga1

References:
  Eisman RC et al. centrosomin's beautiful sister (cbs) encodes a GRIP-domain protein that marks Golgi inheritance and functions in the centrosome cycle in Drosophila. J Cell Sci 119:3399-412 (2006) PMID:16882688
